Ortholog: HTH-type transcriptional regulator, pheromone-responsive regulator
KEGG ortholog K20375
Symbol: ropB, rgg1

## Pathways
* Quorum sensing (map02024)

## Functional classification
* KEGG Orthology (KO) > Brite Hierarchies > Protein families: genetic information processing > Transcription factors
* Transcription factors > Prokaryotic type > Helix-turn-helix > Other families

## References
* Lyon WR et al. A role for trigger factor and an rgg-like regulator in the transcription, secretion and processing of the cysteine proteinase of Streptococcus pyogenes. EMBO J 17:6263-75 (1998) PMID:9799235
